ITGAX+ITGB2
Organism: Homo sapiens
Identifier: complex of P05107_P20702

Regulation collected from pathway and interaction resources:
1. C3 (Complement C3) acts on ITGAX+ITGB2 [CellChatDB, HPMR, ICELLNET; PMID 16234578, 4062888, 7512600]
2. ICAM1 (Intercellular adhesion molecule 1) acts on ITGAX+ITGB2 [CellChatDB, CellPhoneDB, HPMR, ICELLNET; PMID 16252253, 4062888]
3. THY1 (Thy-1 membrane glycoprotein) acts on ITGAX+ITGB2 [CellChatDB, CellPhoneDB, ICELLNET; PMID 15850796, 27765629]
4. DOK1 (Docking protein 1) inhibits ITGAX+ITGB2 [SIGNOR; PMID 19118207]
5. FCER2 (Low affinity immunoglobulin epsilon Fc receptor) acts on ITGAX+ITGB2 [CellChatDB, CellPhoneDB, ICELLNET; PMID 7621072]
6. ITGB1BP1 (Integrin beta-1-binding protein 1) inhibits ITGAX+ITGB2 [SIGNOR; PMID 19118207]
7. TLN1 (Talin-1) activates ITGAX+ITGB2 [SIGNOR; PMID 19118207]

Intercellular roles and location: adhesion, cell adhesion, cell surface, cell surface ligand, extracellular, matrix adhesion, plasma membrane, plasma membrane transmembrane, receptor, transmembrane